Glycan: (Gal)1 (GlcNAc)1 (LFuc)1 (Neu5Ac)1
KEGG glycan G12351

[Properties]
- Mass: 820.8
- Composition: (Gal)1 (GlcNAc)1 (LFuc)1 (Neu5Ac)1

[Cross-references]
- CCSD
- GlyTouCan: G01188EJ
- JCGGDB: JCGG-STR015973
